CREB3L3: pathway-derived functional interactions
Reactome functional interaction network. Organism: Homo sapiens.

CREB3L3 is acted on by [catalysis] MBTPS1, MBTPS2.
CREB3L3 is acted on by [expression control] NFYA, NFYB, ZNF263.